MNXR117498: reaction in the MetaNetX namespace

Reaction: diphosphate + AMP + a malonyl-[acp] = ATP + malonate + a soluble [acyl-carrier protein]
Mass and charge balanced.
EC numbers: 6.2.1

The same reaction in each source database:
- MetaCyc RXN-12360: malonate + a soluble [acyl-carrier protein] + ATP => a malonyl-[acp] + AMP + diphosphate
